# KDM3B (lysine demethylase 3B)

Organism: Homo sapiens
Source: CollecTRI2
Regulator class: transcription cofactor
Content: signed links from curated resources and from text mining of abstracts (ExTRI2); counts in brackets are statements of an increase or a decrease

Activated targets (21):
- ALPP (alkaline phosphatase, placental): ExTRI2; PMID 33082788
- ARG2 (arginase 2): ExTRI2; PMID 31822799
- BGLAP (bone gamma-carboxyglutamate protein): ExTRI2; PMID 33082788
- CCND1 (cyclin D1): ExTRI2; PMID 30514438
- CCNE1 (cyclin E1): ExTRI2; PMID 31270335
- CDC123 (cell division cycle 123): ExTRI2; PMID 30514438
- CTNNB1 (catenin beta 1): ExTRI2; PMID 37954496
- DSPP (dentin sialophosphoprotein): ExTRI2; PMID 33082788
- FAM111A (FAM111 trypsin like peptidase A): ExTRI2; PMID 37400994
- GABARAPL1 (GABA type A receptor associated protein like 1): ExTRI2 (3 up, 0 down); PMID 37326062
- HOXA1 (homeobox A1): ExTRI2; PMID 28540746, 31204714
- IGF1 (insulin like growth factor 1): ExTRI2; PMID 25892958
- IGFBP3 (insulin like growth factor binding protein 3): ExTRI2; PMID 25892958
- MYC (MYC proto-oncogene, bHLH transcription factor): ExTRI2; PMID 37701563
- PPARA (peroxisome proliferator activated receptor alpha): SIGNOR (2 up, 0 down); PMID 19194461
- RAC1 (Rac family small GTPase 1): ExTRI2; PMID 36004643
- RDH11 (retinol dehydrogenase 11): ExTRI2; PMID 31822799
- RUNX2 (RUNX family transcription factor 2): ExTRI2; PMID 33082788
- SLC7A11 (solute carrier family 7 member 11): ExTRI2 (2 up, 0 down); PMID 32107878
- SP7 (Sp7 transcription factor): ExTRI2; PMID 33082788
- UCP1 (uncoupling protein 1): SIGNOR (2 up, 0 down); PMID 19194461

Repressed targets (3):
- LMO2 (LIM domain only 2): ExTRI2 (3 up, 3 down); PMID 22615488, 33828234
- ALCAM (activated leukocyte cell adhesion molecule): ExTRI2; PMID 34995009
- ANGPT1 (angiopoietin 1): ExTRI2 (0 up, 4 down); PMID 25413303

Targets with no sign in the literature, given a positive sign by the database's default rules (4):
- KMT2A (lysine methyltransferase 2A): ExTRI2; PMID 37788669
- RPTOR (regulatory associated protein of MTOR complex 1): ExTRI2; PMID 37749225
- SLC43A1 (solute carrier family 43 member 1): ExTRI2; PMID 37749225
- TET1 (tet methylcytosine dioxygenase 1): ExTRI2; PMID 31583744
